Automatic matches of the figure's words to Homo sapiens gene names (unchecked): TNF, VCAM1, ICAM1, IL1B, MTOR, SIRT1, NOX4, CAT, ABCA1, PCSK9
Automatic matches of the figure's words to Mus musculus gene names (unchecked): Tnf, Il1b, Mtor, Sirt1, Nox4, Cat, Abca1, Pcsk9

Caption: The role of BBR in anti-atherosclerosis such as reducing inflammatory response and oxidative stress, enhancing cholesterol efflux, and inhibiting PCSK9 expression as well as the potential mechanisms.
Paper: Berberine attenuates atherosclerotic lesions and hepatic steatosis in ApoE-/- mice by down-regulating PCSK9 via ERK1/2 pathway. Chun-Yan Ma, et al. Ann Transl Med. 2021 Oct;9(20):1517. PMC8576642, F7
Pathway figure: Berberine attenuates atherosclerotic lesions and hepatic steatosis in ApoE-/- mice by down-regulating PCSK9 via ERK1/2 pathway
